PHGDH (Homo sapiens): relations recorded in Comparative Toxicogenomics Database
Gene-to-gene relations here were derived automatically, often by joining two papers through a shared chemical. They need not mean that one gene acts on the other.

PHGDH has its expression controlled by FGF2 [PMID 37664457]; PPARA [PMID 19710929]; TGFB1 [PMID 30165855].
PHGDH has its state changed by ABCC1 [PMID 12018890, 23052202, 26598702]; ALDH2 [PMID 20043646, 25263579]; APP [PMID 17964426, 20043646]; AQP7 [PMID 11972053, 32406909]; AQP9 [PMID 11972053, 15336539, 16968895, 19100828, 19341753, 23563754 and 3 more]; AS3MT [PMID 28537708, 32406909]; BGN [PMID 20043646, 35234341]; CP [PMID 12572680, 20043646]; CSF3 [PMID 22940758, 26598702]; CTSL [PMID 23968587, 32406909]; GSTO1 [PMID 16930657, 32406909]; OGA; OTUB1 [PMID 20043646, 35234341]; PNP [PMID 12928150, 19248796, 32406909]; SLC2A1 [PMID 17064664, 26598702]; SLC7A11 [PMID 20043646, 35234341]; SLCO1B1 [PMID 16479312, 32406909].
PHGDH is affected by 17beta-estradiol [PMID 22574217, 30165855, 32145629]; 17beta-hydroxy-17-methylestra-4,9,11-trien-3-one [PMID 17152098]; 2,2',4,4'-Tetrabromodiphenyl ether [PMID 31675489]; 2,3,7,8-tetrachlorodibenzodioxine [PMID 19770486, 20106945, 21632981]; 2,4,6-tribromophenol [PMID 31675489]; 2,4-dibromophenyl 2,4,6-tribromophenyl ether [PMID 31675489]; 2-amino-14,16-dimethyloctadecan-3-ol [PMID 32044396]; 2-methylcholine [PMID 21179406]; 3,3',5,5'-tetrabromobisphenol A [PMID 31675489]; 4,4'-sulfonyldiphenol [PMID 31945527]; 4-hydroxynon-2-enal; 6alpha-methylprednisolone [PMID 19192274]; Arsenic [PMID 35994080]; Arsenic Trioxide [PMID 26598702]; Bisphenol B [PMID 34186270]; CGP 52608 [PMID 28238834]; Copper [PMID 30911355, 31162603]; FR900359 [PMID 37730182]; L-ascorbic acid [PMID 19197388]; N(alpha)-methyl-L-tryptophan [PMID 31054353]; N-methyl-4-phenylpyridinium [PMID 24810058, 28801915]; Nicotine [PMID 23825647]; Silver [PMID 26551752]; T-2 toxin [PMID 34581912]; Zinc deficiency [PMID 22171008].
PHGDH is affected by acrolein [PMID 32699268]; acrylamide [PMID 28959563, 32763439]; aflatoxin B1 [PMID 19770486, 20106945, 21632981, 21641981, 22100608, 27153756]; all-trans-retinoic acid [PMID 33167477]; alpha-pinene [PMID 32699268]; antimycin A [PMID 33512557]; aristolochic acid A [PMID 33212167]; arsenite(3-) [PMID 32406909]; azathioprine [PMID 19192274]; azoxystrobin [PMID 33512557]; beauvericin [PMID 32407736]; benzatropine [PMID 34122009]; benzo[a]pyrene [PMID 19770486, 20106945, 21632981, 22610609, 24464499, 26238291 and 2 more]; beta-naphthoflavone [PMID 32858204]; bisphenol A [PMID 20678512, 29275510, 30816183, 31675489, 34186270, 35598803 and 1 more]; bisphenol F [PMID 34186270]; butanal [PMID 26079696]; cadmium atom [PMID 35301059]; cadmium dichloride [PMID 25596134]; chelator [PMID 30911355, 31162603]; chloroacetaldehyde [PMID 25596134]; chloropicrin [PMID 26352163]; cidofovir anhydrous [PMID 25596134]; cisplatin [PMID 20540955, 21858171, 27594783]; clodronic acid [PMID 25596134].
PHGDH is affected by cobalt dichloride [PMID 19376846]; copper(II) sulfate [PMID 19549813]; coumestrol [PMID 19167446]; cyclosporin A [PMID 19770486, 20106945, 21632981, 22147139, 25562108, 25596134 and 1 more]; decabromodiphenyl ether [PMID 31675489]; deguelin [PMID 33512557]; deoxynivalenol [PMID 31863870, 35307453]; dexamethasone [PMID 22733784, 25047013]; dichloroacetic acid [PMID 33405312]; dioxygen [PMID 25596134]; doxorubicin [PMID 29385562, 29803840]; enniatin [PMID 32407736]; enzyme inhibitor [PMID 23301498]; ethanol [PMID 20621659]; fenofibrate [PMID 25596134]; fenpyroximate [PMID 33512557]; ifosfamide [PMID 25596134]; isotretinoin [PMID 20436886]; ivermectin [PMID 32959892]; lucanthone [PMID 21148553]; methotrexate [PMID 19192274]; ochratoxin A [PMID 30559759]; ozone [PMID 32699268]; paracetamol [PMID 29067470, 30723492]; perfluorononanoic acid [PMID 32588087].
PHGDH is affected by perfluorooctane-1-sulfonic acid [PMID 32588087, 36864359]; perfluorooctanoic acid [PMID 19162173, 23427857, 32588087]; picoxystrobin [PMID 33512557]; pirinixic acid [PMID 19710929]; piroxicam [PMID 21858171]; potassium bromate [PMID 30559759]; prednisolone [PMID 19192274]; pyrimidifen [PMID 33512557]; quercetin [PMID 14750173, 21632981]; ribonucleotide; rotenone [PMID 29955902, 33512557]; silicon dioxide [PMID 23806026]; sodium arsenite [PMID 21925251]; sodium aurothiomalate [PMID 19192274]; sulforaphane [PMID 30529165, 31838189]; sunitinib [PMID 31533062]; tebufenpyrad [PMID 33512557]; temozolomide [PMID 31758290]; thapsigargin [PMID 22378314]; thifluzamide [PMID 33512557]; triclosan [PMID 30510588]; troglitazone [PMID 19140230]; tunicamycin [PMID 22378314, 29453283]; valproic acid [PMID 25596134, 29154799]; volatile organic compound [PMID 32699268].
PHGDH is affected by zoledronic acid [PMID 24714768, 25596134].
PHGDH is in a complex with G3BP1; RORA.